# porphobilinogen synthase (Delta-aminolevulinic acid dehydratase, hemB, UniProt P0ACB2)

Organism: Escherichia coli K-12
Cofactors: Zinc
EC: 4.2.1.24
Copies in the complex: 8

## Function
Involved in catalytic activity. Catalyzes an early step in the biosynthesis of tetrapyrroles. Binds two molecules of 5-aminolevulinate per subunit, each at a distinct site, and catalyzes their condensation to form porphobilinogen.

## Reactions catalysed
8 5-Aminolevulinic acid => 4 Hydrogen Ion + 8 Water + 4 Porphobilinogen